EPHB2 (EPH receptor B2)
Homo sapiens, CollecTRI2

Regulator class: other regulator or complex
Content: signed links from curated resources and from text mining of abstracts (ExTRI2); counts in brackets are statements of an increase or a decrease

Activated targets (1):
- FOS (Fos proto-oncogene, AP-1 transcription factor subunit): GOA
